A KEGG ortholog group

[Functional classification]
* KEGG Orthology (KO) > Brite Hierarchies > Protein families: genetic information processing > Transcription factors
* Transcription factors > Prokaryotic type > Helix-turn-helix > IclR family

This ortholog is IclR family transcriptional regulator, msc operon activator.
KEGG ortholog K27923
Symbol: mscR

[Cross-references]
* COG: COG1414

[References]
* Ortjohann M and Schonheit P. Sugar alcohol degradation in Archaea: uptake and degradation of mannitol and sorbitol in Haloarcula hispanica. Extremophiles 28:48 (2024) PMID:39466404
